Regulator: SUPT16H (SPT16 homolog, facilitates chromatin remodeling subunit)
Species: Homo sapiens
Database: CollecTRI2
Regulator class: candidate transcription cofactor
Content: signed links from curated resources and from text mining of abstracts (ExTRI2); counts in brackets are statements of an increase or a decrease

Activated targets (5):
- MAP2K3 (mitogen-activated protein kinase kinase 3): ExTRI2; PMID 34021025
- LGALS1 (galectin 1): ExTRI2; PMID 33963860
- MCM7 (minichromosome maintenance complex component 7): ExTRI2; PMID 32860308
- CLC (Charcot-Leyden crystal galectin): ExTRI2; PMID 33963860
- ETS1 (ETS proto-oncogene 1, transcription factor): ExTRI2; PMID 36798356

Targets with no sign in the literature, given a positive sign by the database's default rules (3):
- EGR1 (early growth response 1): ExTRI2; PMID 17209051
- SSRP1 (structure specific recognition protein 1): ExTRI2; PMID 17209051
- UVSSA (UV stimulated scaffold protein A): ExTRI2; PMID 30715484
